A KEGG ortholog group

Name of this ortholog: Mycobacterium phage HNH endonuclease
KEGG ortholog K27734
